GNPDA2 (Homo sapiens): relations recorded in KEGG
These relations were computed from reaction records, so a cited paper may support only one of the underlying steps.

GNPDA2 catalyses a step that follows the step catalysed by AOC1 [PMID 8144586]; GGH; GMPR; GMPR2; KYAT3; OPLAH.
GNPDA2 catalyses a step that precedes the step catalysed by GLDC.